N-tetracosanoylsphinganine-(1D-myo-inositol) + GDP-alpha-D-mannose = mannosyl-alpha-1->6-inositol phospho-N-tetracosanoylsphinganine + GDP + H(+)
Rhea reaction RHEA:33851

Left side:
- N-tetracosanoylsphinganine-(1D-myo-inositol) [Ins-1-P-Cer(d18:0/24:0)(1−)]: CHEBI:65091; formula C48H95NO11P, charge -1; SMILES CCCCCCCCCCCCCCCCCCCCCCCC(=O)N[C@@H](COP(=O)([O-])O[C@@H]1[C@H](O)[C@H](O)[C@@H](O)[C@H](O)[C@H]1O)[C@H](O)CCCCCCCCCCCCCCC
- GDP-alpha-D-mannose [GDP-α-D-mannose(2−)]: CHEBI:57527; formula C16H23N5O16P2, charge -2; SMILES Nc1nc2c(ncn2[C@@H]2O[C@H](COP(=O)([O-])OP(=O)([O-])O[C@H]3O[C@H](CO)[C@@H](O)[C@H](O)[C@@H]3O)[C@@H](O)[C@H]2O)c(=O)[nH]1
Right side:
- mannosyl-alpha-1->6-inositol phospho-N-tetracosanoylsphinganine [Man-Ins-1-P-Cer(d18:0/24:0)(1−)]: CHEBI:167525; formula C54H105NO16P, charge -1; SMILES CCCCCCCCCCCCCCCCCCCCCCCC(=O)N[C@@H](COP(=O)([O-])O[C@@H]1[C@H](O)[C@H](O)[C@@H](O)[C@H](O)[C@H]1O[C@H]1O[C@H](CO)[C@@H](O)[C@H](O)[C@@H]1O)[C@H](O)CCCCCCCCCCCCCCC
- GDP [GDP(3−)]: CHEBI:58189; formula C10H12N5O11P2, charge -3; SMILES Nc1nc2c(ncn2[C@@H]2O[C@H](COP(=O)([O-])OP(=O)([O-])[O-])[C@@H](O)[C@H]2O)c(=O)[nH]1
- H(+) [hydron]: CHEBI:15378; formula H, charge 1; SMILES [H+]
Reaction SMILES (left to right): CCCCCCCCCCCCCCCCCCCCCCCC(=O)N[C@@H](COP(=O)([O-])O[C@@H]1[C@H](O)[C@H](O)[C@@H](O)[C@H](O)[C@H]1O)[C@H](O)CCCCCCCCCCCCCCC.NC1=NC2=C(N=CN2[C@@H]2O[C@H](COP(=O)([O-])OP(=O)([O-])O[C@H]3O[C@H](CO)[C@@H](O)[C@H](O)[C@@H]3O)[C@@H](O)[C@H]2O)C(=O)N1>>CCCCCCCCCCCCCCCCCCCCCCCC(=O)N[C@@H](COP(=O)([O-])O[C@@H]1[C@H](O)[C@H](O)[C@@H](O)[C@H](O)[C@H]1O[C@H]1O[C@H](CO)[C@@H](O)[C@H](O)[C@@H]1O)[C@H](O)CCCCCCCCCCCCCCC.NC1=NC2=C(N=CN2[C@@H]2O[C@H](COP(=O)([O-])OP(=O)([O-])[O-])[C@@H](O)[C@H]2O)C(=O)N1.[H+]
Status: approved, chemically balanced.
